2-benzyl-2-hydroxybutanedioate (cpd35773) in ModelSEED biochemistry

formula C11H10O5, charge -2, mass 222.197; SMILES O=C([O-])CC(O)(Cc1ccccc1)C(=O)[O-]; InChIKey ZNAJIKYTBCGAQQ-UHFFFAOYSA-L

Synonyms: 2-benzylmalate; 2-benzylmalic acid

MetaCyc CPD-15323

Formed in:
- H2O + Acetyl-CoA + Phenylpyruvate => CoA + H+ + 2-benzyl-2-hydroxybutanedioate (rxn46313)
Consumed in:
- 2-benzyl-2-hydroxybutanedioate <=> 3-Benzylmalic acid (rxn48489)